Text mining of the figure suggests these Homo sapiens genes: BRCA2, FANCD2, PSEN1, FES, FMN1, BRIP1, ERCC2, ABCE1, IREB2, ACO1

Caption: Disruption of iron–sulfur (Fe–S) proteins can have a myriad of deleterious cellular consequences. Because Fe–S clusters are essential electron carriers and enzyme cofactors in many proteins, defects in Fe–S clusters biogenesis can disrupt many cellular process. (a) Fe–S clusters are essential cofactors in energy metabolism. Fe–S proteins are among the most important electron carriers in nature and are particularly important in the mitochondrial respiratory chain, in which up to 12 different Fe–S clusters shuttle electrons through complexes I–III. Electrons from the oxidation of NADH and succinate are transferred through a chain of redox centers consist of flavins, Fe–S clusters, ubiquinone (Q and QH2), hemes and copper centers (CuA and CuB) to reduce O2 to H2O. The free energy of electron transport is coupled to ATP synthesis. In addition, the ability of Fe–S clusters to coordinate ligands and stabilize protein structures also allows them to facilitate various enzymatic functions. For instance, mitochondrial aconitase is an integral part of the tricarboxylic acid cycle (TCA cycle), and its [4 Fe–4S] cluster is essential for substrate binding and activation. (b) Because Fe–S proteins play a critical role in a wide range of cellular activities, mutations or pathological conditions that disrupt Fe–S cluster stability or biogenesis/repair are associated with several human diseases. For instance, germline mutations of the gene encoding succinate dehydrogenase subunit B (SDHB), a Fe–S protein in respiratory complex II, are a major cause of cancer of the kidney, adrenal gland and thyroid gland []. Mutations that destabilize the Fe–S clusters in DNA repair enzymes XPD and FancJ are associated with the phenotypes in patients with trichothiodystrophy and Fanconi anemia respectively []. Severe defects in Fe–S cluster biogenesis/repair can profoundly decrease the activities of respiratory complexes, the TCA cycle and the heme biosynthesis pathway [–], resulting in decreased energy production and increased oxidative stress. In addition, disruption of Fe–S cluster biogenesis can lead to mitochondrial iron overload and cytosolic iron depletion. In the cytosol, defects in Fe–S cluster biogenesis might affect cytosolic aconitase (c-aconitase) activity and therefore citrate metabolism, which can disrupt the balance between glycolysis and fatty acid biosynthesis. Defects in cytosolic Fe–S cluster biogenesis/repair might also impair ribosome biogenesis, and purine catabolism pathways.
Paper: Iron–sulfur cluster biogenesis and human disease. Tracey A. Rouault, et al. Trends Genet. ;24(8):398-407. PMC2574672, F1
Pathway figure: Disruption of iron–sulfur (Fe–S) proteins can have a myriad of deleterious cellular consequences
